Automatic matches of the figure's words to Homo sapiens gene names (unchecked): ACSM3

Caption: Pathways for the conversion of dietary methionine to cysteine and the intersection of this pathway with folate and one carbon metabolism. The enzymes in each step are as follows: (1) Methionine adenosyl-transferase (MAT); (2) Glycine N-methyltransferase (GNMT); (3) Cystathionine β-synthase (CBS); (4) γ-cystathionine (γ-CYS); (5) Cysteine sulfinic acid decarboxylase (CDO); (6) Betaine homocysteine methyltransferase (BHMT); (7) Methionine synthase (MS); (8) 5,10 methylene tetrahydrofolate dehydrogenase; (9) 5,10 methylene tetrahydrofolate reductase (MTHFR).
Paper: Sulfur containing amino acids and human disease. Danyelle M. Townsend, et al. Biomed Pharmacother. 2004 Jan;58(1):47-55. PMC6361141, F1
Pathway figure: Pathways for the conversion of dietary methionine to cysteine and the intersection of this pathway with folate and one carbon metabolism
